TRCF-UvrA complex
Organism: Escherichia coli K-12
Complex Portal accession: CPX-2155
Also called: Mdf-UvrA complex
Assembly: Heterodimer

An SF2 ATPase that orchestrates a preferential pathway for nucleotide excision repair (NER) called transcription-coupled repair (TCR) by specific recognition of the transcription and NER assemblies. mfd recruits the UvrABC repair system (CPX-2151, CPX-2152, CPX-2153) to the unmasked lesion by binding to uvrA, a subunit of the UvrAB complex (CPX-2151). uvrA binding to mdf and uvrB are probably mutually exclusive owing to the conserved interface on uvrA. Formation of the TRCF-UvrA complex initiates a cascade of events resulting in lesion excision and gap filling.

Properties: mfd exists in a dynamic equilibrium between at least two conformational states, a closed repressed conformation, and a more open state that can bind uvrA. The open state is favored upon ATP binding.

Gene Ontology: DNA repair complex (GO:1990391); nucleotide-excision repair, preincision complex assembly (GO:0006294); ATP binding (GO:0005524); damaged DNA binding (GO:0003684); DNA clamp loader activity (GO:0003689)

Components:
uvrA (UvrABC system protein A, UniProt P0A698), 1 copy
mfd (Transcription-repair-coupling factor, UniProt P30958), 1 copy

PDB structures: 4dfc
Evidence: physical interaction evidence used in manual assertion (ECO:0000353)
References: PMID 33477956, PMID 22331906